MNXR150065: octanoyl-[acp]:protein N6-octanoyltransferase

Reaction: Protein N6-(octanoyl)lysine (MNXM4090) + Acyl-carrier protein (MNXM740694) = octanoyl-[acyl-carrier protein] (MNXM728538) + [Lipoyl-carrier protein]-L-lysine (MNXM91491)
Not balanced or not checked.
EC numbers: 2.3.1.181 (lipoyl(octanoyl) transferase)

The same reaction in each source database:
- KEGG R07766 (octanoyl-[acp]:protein N6-octanoyltransferase): Octanoyl-[acp] + [Lipoyl-carrier protein]-L-lysine <=> [Protein]-N6-(octanoyl)-L-lysine + Acyl-carrier protein
